Isopentenyl diphosphate biosynthesis via DXP pathway in Salmonella heidelberg (strain SL476)

Class: Isoprenoid biosynthesis

Sub-pathway: isopentenyl diphosphate from 1-deoxy-D-xylulose 5-phosphate
Step 2 of 6: 2-C-methyl-D-erythritol 4-phosphate cytidylyltransferase, gene ispD (SeHA_C3120), UniProt B4TFW7, EC 2.7.7.60
  2-C-methyl-D-erythritol 4-phosphate + CTP + H(+) = 4-CDP-2-C-methyl-D-erythritol + diphosphate [RHEA:13429]
  Function: Catalyzes the formation of 4-diphosphocytidyl-2-C-methyl-D-erythritol from CTP and 2-C-methyl-D-erythritol 4-phosphate (MEP).
  Evidence for the pathway: by sequence model
Step 3 of 6: 4-diphosphocytidyl-2-C-methyl-D-erythritol kinase, gene ispE (SeHA_C1975), UniProt B4TKA8, EC 2.7.1.148
  4-CDP-2-C-methyl-D-erythritol + ATP = 4-CDP-2-C-methyl-D-erythritol 2-phosphate + ADP + H(+) [RHEA:18437]
  Function: Catalyzes the phosphorylation of the position 2 hydroxy group of 4-diphosphocytidyl-2C-methyl-D-erythritol.
  Evidence for the pathway: by sequence model
Step 4 of 6: 2-C-methyl-D-erythritol 2,4-cyclodiphosphate synthase, gene ispF (SeHA_C3119), UniProt B4TFW6, EC 4.6.1.12
  4-CDP-2-C-methyl-D-erythritol 2-phosphate = 2-C-methyl-D-erythritol 2,4-cyclic diphosphate + CMP [RHEA:23864]
  Cofactors: a divalent metal cation
  Function: Involved in the biosynthesis of isopentenyl diphosphate (IPP) and dimethylallyl diphosphate (DMAPP), two major building blocks of isoprenoid compounds. Catalyzes the conversion of 4-diphosphocytidyl-2-C-methyl-D-erythritol 2-phosphate (CDP-ME2P) to 2-C-methyl-D-erythritol 2,4-cyclodiphosphate (ME-CPP) with a corresponding release of cytidine 5-monophosphate (CMP).
  Evidence for the pathway: by sequence model
Step 5 of 6: 4-hydroxy-3-methylbut-2-en-1-yl diphosphate synthase (flavodoxin), gene ispG (SeHA_C2781), UniProt B4TD93, EC 1.17.7.3
  (2E)-4-hydroxy-3-methylbut-2-enyl diphosphate + oxidized [flavodoxin] + H2O + 2 H(+) = 2-C-methyl-D-erythritol 2,4-cyclic diphosphate + reduced [flavodoxin] [RHEA:43604]
  Cofactors: [4Fe-4S] cluster
  Function: Converts 2C-methyl-D-erythritol 2,4-cyclodiphosphate (ME-2,4cPP) into 1-hydroxy-2-methyl-2-(E)-butenyl 4-diphosphate.
  Evidence for the pathway: by sequence model
Step 6 of 6: 4-hydroxy-3-methylbut-2-enyl diphosphate reductase, gene ispH (SeHA_C0053), UniProt B4TIE9, EC 1.17.7.4
  isopentenyl diphosphate + 2 oxidized [2Fe-2S]-[ferredoxin] + H2O = (2E)-4-hydroxy-3-methylbut-2-enyl diphosphate + 2 reduced [2Fe-2S]-[ferredoxin] + 2 H(+) [RHEA:24488]
  dimethylallyl diphosphate + 2 oxidized [2Fe-2S]-[ferredoxin] + H2O = (2E)-4-hydroxy-3-methylbut-2-enyl diphosphate + 2 reduced [2Fe-2S]-[ferredoxin] + 2 H(+) [RHEA:24825]
  Cofactors: [4Fe-4S] cluster
  Function: Catalyzes the conversion of 1-hydroxy-2-methyl-2-(E)-butenyl 4-diphosphate (HMBPP) into a mixture of isopentenyl diphosphate (IPP) and dimethylallyl diphosphate (DMAPP). Acts in the terminal step of the DOXP/MEP pathway for isoprenoid precursor biosynthesis.
  Evidence for the pathway: by sequence model
